MNXR193758: tetraacyldisaccharide 4'-kinase

Reaction: lipid IVA (P. gingivalis) + H(+) + ADP = lipid A disaccharide (P. gingivalis) + ATP
Mass and charge balanced.
EC numbers: 2.7.1.130 (tetraacyldisaccharide 4'-kinase)

The same reaction in each source database:
- MetaCyc RXN-22238: lipid A disaccharide (P. gingivalis) + ATP => lipid IVA (P. gingivalis) + ADP + H+
